Complex and functionally interrelated regulatory relationship exists between autophagy and the NLRP3 inflammasome
Autophagy and Inflammation: Regulatory Roles in Viral Infections. Li Chen, et al. Biomolecules. 2023 Oct;13(10):1454. PMC10604974, F5

A complex and functionally interrelated regulatory relationship exists between autophagy and the NLRP3 inflammasome. Mitochondrial-derived ROS released from damaged mitochondria can activate the NF-κB pathway, initiating the transcription of NLRP3 and pro-IL-1β. Consequently, this triggers the subsequent activation of the NLRP3 inflammasome. In contrast, autophagy can be induced to eliminate endogenous inflammasomes, such as those originating from damaged mitochondria generating ROS, thus inhibiting the assembly of the NLRP3 inflammasome. Moreover, autophagy can directly target crucial components of the inflammasome, including NLRP3, caspase-1, and ASC, and can also phosphorylate NLRP3. Through the sequestration and degradation of these molecules, autophagy assumes a pivotal role in curbing the assembly and activation of the NLRP3 inflammasome. Additionally, autophagosomes possess the capability to sequester pro-IL-1β and caspase-1, leading to the suppression of IL-1β secretion, thus exerting supplementary regulatory control over the inflammatory process.

Candidate Homo sapiens genes, from OCR of the figure and alias matching: NFKB1, NLRP3, STS, PYCARD, IL1A, IL1B
